Chloroquine
Gallus gallus, Comparative Toxicogenomics Database, MeSH D002738

Interactions in context:
- Chloroquine inhibits the reaction [Arsenic results in increased expression of ATG5 protein] (PMID 37201840)
- Chloroquine inhibits the reaction [Arsenic results in increased expression of ATG7 protein] (PMID 37201840)
- Chloroquine inhibits the reaction [Caffeine results in decreased expression of GJA1 protein] (PMID 26304238)
- Chloroquine inhibits the reaction [Caffeine results in decreased expression of GJA5 protein] (PMID 26304238)
- Chloroquine inhibits the reaction [Caffeine results in decreased expression of GJC1 protein] (PMID 26304238)
- Chloroquine inhibits the reaction [Arsenic results in decreased expression of GPX4 protein] (PMID 37201840)
- Chloroquine promotes the reaction [Arsenic results in increased lipidation of MAP1LC3B protein] (PMID 37201840)
- Chloroquine inhibits the reaction [Arsenic results in increased expression of PTGS2 protein] (PMID 37201840)
- Chloroquine inhibits the reaction [Arsenic results in decreased expression of SQSTM1 protein] (PMID 37201840)
- [Chloroquine co-treated with Pam(3)CSK(4) peptide] results in increased expression of TLR1 mRNA (PMID 23405061)
- [FSL-1 lipoprotein, synthetic co-treated with Chloroquine] results in increased expression of TLR1 mRNA (PMID 23405061)
- [FSL-1 lipoprotein, synthetic co-treated with Chloroquine] results in increased expression of TLR2A mRNA (PMID 23405061)
- [Chloroquine co-treated with Pam(3)CSK(4) peptide] results in increased expression of TLR6 mRNA (PMID 23405061)
- [resiquimod co-treated with Chloroquine] results in increased expression of TLR7 mRNA (PMID 23405061)

Effects on cell and tissue processes:
- Arsenic promotes the reaction [Chloroquine results in increased autophagosome], in Liver, Cell Line, Tumor (PMID 37201840)
- Chloroquine promotes the reaction [Arsenic results in increased autophagosome], in Liver, Cell Line, Tumor (PMID 37201840)
- Chloroquine results in increased autophagosome, in Liver, Cell Line, Tumor (PMID 37201840)
- Chloroquine inhibits the reaction [Caffeine results in decreased cardiac muscle cell contraction], in Embryo, Nonmammalian, Myocytes, Cardiac, Cells, Cultured (PMID 26304238)
- Chloroquine inhibits the reaction [[Arsenic affects cellular iron ion homeostasis] which results in increased abundance of Iron], in Liver, Cell Line, Tumor, Intracellular Space (PMID 37201840)
- Chloroquine inhibits the reaction [Arsenic results in decreased cellular metabolic process], in Liver, Cell Line, Tumor (PMID 37201840)
- Chloroquine inhibits the reaction [[Arsenic results in increased lipid oxidation] which results in increased abundance of Malondialdehyde], in Liver, Cell Line, Tumor (PMID 37201840)
